Cannabisin A
KEGG compound C17905

Properties:
* Formula: C34H30N2O8
* Exact mass: 594.2002
* Mol weight: 594.61

Cross-references:
* PubChem: 163311891
* KNApSAcK: C00000667
